Curated chemical-gene interactions, Comparative Toxicogenomics Database
Organism: Xenopus laevis

Interactions in context:
- the compound results in decreased activity of [SCNN1A protein co-treated with SCNN1B protein co-treated with SCNN1G protein] (PMID 27045669)

Effects on cell and tissue processes:
- the compound results in decreased sodium channel activity, in Kidney, Epithelial Cells, Cell Line (PMID 27045669)
- Cadmium inhibits the reaction [the compound results in decreased sodium channel activity], in Kidney, Epithelial Cells, Cell Line (PMID 27045669)

Compound: Amiloride (MeSH D000584)
